laxogenin
Homo sapiens, Comparative Toxicogenomics Database, MeSH C410957

Laxogenin analog results in decreased activity of protein:
- AR (PMID 35344071)

Laxogenin analog results in increased activity of protein:
- AR (PMID 35344071)

Interactions in context:
- bicalutamide inhibits the reaction [laxogenin analog results in increased activity of AR protein] (PMID 35344071)
